EC 4.2.1.1: carbonic anhydrase (BRENDA) (part 8 of 30)
Reaction: H2CO3 = CO2 + H2O

Ignatova, L.K.; Rudenko, N.N.; Khristin, M.S.; Ivanov, B.N. Heterogeneous origin of carbonic anhydrase activity of thylakoid membranes (2006), Biochemistry, 71, 525-532.
Organisms: Pisum sativum
Substrates and products: CO2 + H2O -> H2CO3
Activators (+): acetazolamide (increases carbonic anhydrase activity of photosystem 2 membranes at concentrations lower than 0.001 mM and suppresses this activity only at higher concentrations. Carbonic anhydrase activity of photosystem 1 membranes is suppressed)
Inhibitors (-): acetazolamide (increases carbonic anhydrase activity of photosystem 2 membranes at concentrations lower than 0.001 mM and suppresses this activity only at higher concentrations. Carbonic anhydrase activity of photosystem 1 membranes is suppressed); ethoxyzolamide (effectively suppresses the carbonic anhydrase activity of photosystem 2 membranes. Carbonic anhydrase activity of PS1 membranes is suppressed alike by both inhibitors)
IC50: 0.000001 mM for ethoxyzolamide (carbonic anhydrase activity of photosystem 2 membranes); 0.001 mM for acetazolamide (carbonic anhydrase activity of photosystem 1 membranes); 0.001 mM for ethoxyzolamide (carbonic anhydrase activity of photosystem 1 membranes)
Localisation: thylakoid (membrane. Activity of photosystem 1 membranes if calculated on chlorophyll basis is much higher than the activity of photosystem 2 membranes)

McConnell, I.L.; Badger, M.R.; Wydrzynski, T.; Hillier, W. A quantitative assessment of the carbonic anhydrase activity in photosystem II (2007), Biochim. Biophys. Acta, 1767, 639-647.
Organisms: Spinacia oleracea
Application: analysis (carbonic anhydrase assay based on membrane inlet mass spectrometry. A quantitative assessment of the carbonic anhydrase activity in photosystem II)

Fisher, S.Z.; Tariku, I.; Case, N.M.; Tu, C.; Seron, T.; Silverman, D.N.; Linser, P.J.; McKenna, R. Expression, purification, kinetic, and structural characterization of an alpha-class carbonic anhydrase from Aedes aegypti (AaCA1) (2006), Biochim. Biophys. Acta, 764, 1413-1419.
Organisms: Aedes aegypti
Inhibitors (-): ethoxzolamide; methazolamide
Ki: 0.0000019 mM for ethoxzolamide; 0.0000027 mM for methazolamide
Source tissue: larva (midgut); midgut (of larva)
Cloning: expression in Escherichia coli BL21
Application: medicine (there are amino acid differences in the active site of AaCA1 of Aedes aegypti and human carbonic anhydrases. Terefore this enzyme could be a potential drug target of selective carbonic anhydrase inhibitors for the control of mosquito populations and the pathogens they carry)
Names used: AaCA1; alpha-CA

Wu, Y.; Zhao, X.; Li, P.; Huang, H. Impact of Zn, Cu, and Fe on the activity of carbonic anhydrase of erythrocytes in ducks (2007), Biol. Trace Elem. Res., 118, 227-232.
Organisms: Anas platyrhynchos
Protein: Caro, varity: Gaoyou
Source tissue: erythrocyte (carbonic anhydrase activity is sensitive to zinc and copper inputs from the environment. Carbonic anhydrase activity is increased by zinc or iron in the range of lower Zn or Fe additions, and is inhibited by zinc or iron for the higher Zn or Fe additions. Carbonic anhydrase activity is inhibited by copper at a very low Cu addition level)

Nishimori, I.; Minakuchi, T.; Onishi, S.; Vullo, D.; Cecchi, A.; Scozzafava, A.; Supuran, C.T. Carbonic anhydrase inhibitors: cloning, characterization, and inhibition studies of the cytosolic isozyme III with sulfonamides (2007), Bioorg. Med. Chem., 15, 7229-7236.
Organisms: Homo sapiens
Protein: CA3 (P07451)
Substrates and products: CO2 + H2O -> H2CO3
Inhibitors (-): 2-aminobenzenesulfonamide; 2-hydrazinobenzenesulfonamide; 4-(2-aminoethyl)benzenesulfonamide; 4-(2-hydroxyethyl)benzenesulfonamide; 4-(aminomethyl)benzenesulfonamide; 4-(aminosulfonyl)-N-{2-[4-(aminosulfonyl)phenyl]ethyl}benzamide; 4-(aminosulfonyl)benzoic acid; 4-(hydroxymethyl)benzenesulfonamide; 4-amino-3,5-dibromobenzenesulfonamide; 4-amino-3-chlorobenzenesulfonamide; 4-amino-3-fluoro-5-iodobenzenesulfonamide; 4-amino-3-fluorobenzenesulfonamide; 4-amino-6-(trifluoromethyl)benzene-1,3-disulfonamide; 4-amino-6-chlorobenzene-1,3-disulfonamide; 4-amino-N-[4-(aminosulfonyl)benzyl]benzenesulfonamide; 4-amino-N-{2-[4-(aminosulfonyl)phenyl]ethyl}benzenesulfonamide; 4-Aminobenzenesulfonamide; 4-methylbenzenesulfonamide; 4-[(2-aminopyrimidin-4-yl)amino]benzenesulfonamide; 5-(2-chlorophenyl)-1,3,4-thiadiazole-2-sulfonamide; 5-acetamido-1,3,4-thiadiazole-2-sulfonamide; 5-amino-1,3,4-thiadiazole-2-sulfonamide; 5-imino-4-methyl-4,5-dihydro-1,3,4-thiadiazole-2-sulfonamide; 5-{[(4-amino-3-chloro-5-fluorophenyl)sulfonyl]amino}-1,3,4-thiadiazole-2-sulfonamide; 5-{[(4-aminophenyl)sulfonyl]amino}-1,3,4-thiadiazole-2-sulfonamide; benzolamide; brinzolamide; celecoxib; dichlorophenamide; dorzolamide; ethoxzolamide; methazolamide; prontosil; saccharin; sulpiride; topiramate; valdecoxib; zonisamide
Ki: 0.0079 mM for 4-methylbenzenesulfonamide (20°C, pH 7.5); 0.0097 mM for 4-amino-6-chlorobenzene-1,3-disulfonamide (20°C, pH 7.5); 0.0104 mM for sulpiride (20°C, pH 7.5); 0.0106 mM for topiramate (20°C, pH 7.5); 0.0107 mM for 4-amino-3,5-dibromobenzenesulfonamide (20°C, pH 7.5); 0.0113 mM for 4-(aminosulfonyl)benzoic acid (20°C, pH 7.5); 0.0143 mM for benzolamide (20°C, pH 7.5); 0.0146 mM for 5-(2-chlorophenyl)-1,3,4-thiadiazole-2-sulfonamide (20°C, pH 7.5); 0.0181 mM for 5-[[(4-aminophenyl)sulfonyl]amino]-1,3,4-thiadiazole-2-sulfonamide (20°C, pH 7.5); 0.019 mM for 4-amino-3-fluoro-5-iodobenzenesulfonamide (20°C, pH 7.5); 0.0805 mM for 5-[[(4-amino-3-chloro-5-fluorophenyl)sulfonyl]amino]-1,3,4-thiadiazole-2-sulfonamide (20°C, pH 7.5); 0.11 mM for brinzolamide (20°C, pH 7.5); 0.114 mM for 4-amino-N-[4-(aminosulfonyl)benzyl]benzenesulfonamide (20°C, pH 7.5); 0.14 mM for 4-amino-N-[2-[4-(aminosulfonyl)phenyl]ethyl]benzenesulfonamide (20°C, pH 7.5); 0.148 mM for 5-amino-1,3,4-thiadiazole-2-sulfonamide (20°C, pH 7.5); 0.154 mM for valdecoxib (20°C, pH 7.5); 0.198 mM for 5-imino-4-methyl-4,5-dihydro-1,3,4-thiadiazole-2-sulfonamide (20°C, pH 7.5); 0.236 mM for 5-acetamido-1,3,4-thiadiazole-2-sulfonamide (20°C, pH 7.5); 0.681 mM for 4-(aminomethyl)benzenesulfonamide (20°C, pH 7.5); 0.684 mM for dichlorophenamide (20°C, pH 7.5); 0.71 mM for 4-amino-3-chlorobenzenesulfonamide (20°C, pH 7.5); 0.77 mM for methazolamide (20°C, pH 7.5); 0.77 mM for dorzolamide (20°C, pH 7.5); 0.78 mM for zonisamide (20°C, pH 7.5); 0.788 mM for prontosil (20°C, pH 7.5); 0.887 mM for 2-aminobenzenesulfonamide (20°C, pH 7.5); 0.988 mM for 4-Aminobenzenesulfonamide (20°C, pH 7.5); 1 mM for celecoxib (20°C, pH 7.5); 1.06 mM for 4-(aminosulfonyl)-N-[2-[4-(aminosulfonyl)phenyl]ethyl]benzamide (20°C, pH 7.5); 1.113 mM for ethoxzolamide (20°C, pH 7.5); 1.187 mM for 4-(2-hydroxyethyl)benzenesulfonamide (20°C, pH 7.5); 1.276 mM for 4-amino-6-(trifluoromethyl)benzene-1,3-disulfonamide (20°C, pH 7.5); 1.6 mM for 4-(2-aminoethyl)benzenesulfonamide (20°C, pH 7.5); 1.995 mM for 2-hydrazinobenzenesulfonamide (20°C, pH 7.5); 2.075 mM for 4-amino-3-fluorobenzenesulfonamide (20°C, pH 7.5); 2.2 mM for saccharin (20°C, pH 7.5); 2.633 mM for 4-[(2-aminopyrimidin-4-yl)amino]benzenesulfonamide (20°C, pH 7.5); 4.89 mM for 4-(hydroxymethyl)benzenesulfonamide (20°C, pH 7.5)
Localisation: cytosol
Source tissue: pancreas
Cloning: expression in Escherichia coli
Names used: CA-III; carbonate dehydratase III; carbonic anhydrase 3; carbonic anhydrase III; hCA III

Temperini, C.; Winum, J.Y.; Montero, J.L.; Scozzafava, A.; Supuran, C.T. Carbonic anhydrase inhibitors: the X-ray crystal structure of the adduct of N-hydroxysulfamide with isozyme II explains why this new zinc binding function is effective in the design of potent inhibitors (2007), Bioorg. Med. Chem. Lett., 17, 2795-2801.
Organisms: Homo sapiens
Protein: CA12 (O43570), CA1 (P00915), CA2 (P00918), CA9 (Q16790) (CA12 (O43570): recombinant)
Inhibitors (-): H2NSO2NH2 (isoenzyme hCA I; isoenzyme hCA II; isoenzyme hCA IX; isoenzyme hCA XII); H2NSO3H (isoenzyme hCA I; isoenzyme hCA II; isoenzyme hCA IX; isoenzyme hCA XII); N-hydroxysulfamide (isoenzyme hCA I; isoenzyme hCA IX; isoenzyme hCA XII; the inhibitor coordinates to the active site zinc ion by the ionized primary amino group, participating in an extended network of hydrogen bonds with amino acid residues Thr199, Thr200 and two water molecules, isoenzyme hCA II); SO42- (isoenzyme hCA I; isoenzyme hCA XII)
Ki: 0.000566 mM for N-hydroxysulfamide (isoenzyme hCA II); 0.000865 mM for N-hydroxysulfamide (isoenzyme hCA IX); 0.00134 mM for N-hydroxysulfamide (isoenzyme hCA XII); 0.00405 mM for N-hydroxysulfamide (isoenzyme hCA I); 0.0092 mM for H2NSO3H (isoenzyme hCA IX); 0.0096 mM for H2NSO2NH2 (isoenzyme hCA IX); 0.0107 mM for H2NSO3H (isoenzyme hCA XII); 0.0132 mM for H2NSO2NH2 (isoenzyme hCA XII); 0.021 mM for H2NSO3H (isoenzyme hCA I); 0.31 mM for H2NSO2NH2 (isoenzyme hCA I); 0.39 mM for H2NSO3H (isoenzyme hCA II); 0.77 mM for SO42- (isoenzyme hCA XII); 1.13 mM for H2NSO2NH2 (isoenzyme hCA II); 63 mM for SO42- (isoenzyme hCA I)
Crystal structure: the hCA IIN-hydroxysulfamide complex is cocrystallized at 4°C by the hanging drop vapor diffusion method. X-ray crystal structure of the human hCA II-N-hydroxysulfamide adduct
Names used: hCA I; HCA II; hCA IX; hCA XII

Alterio, V.; De Simone, G.; Monti, S.M.; Scozzafava, A.; Supuran, C.T. Carbonic anhydrase inhibitors: inhibition of human, bacterial, and archaeal isozymes with benzene-1,3-disulfonamides - solution and crystallographic studies (2007), Bioorg. Med. Chem. Lett., 17, 4201-4207.
Organisms: Helicobacter pylori, Homo sapiens, Methanosarcina thermophila, Mus musculus
Protein: cynT (O24855), Q1CVF1 [Helicobacter pylori]; CA12 (O43570), CA1 (P00915), CA2 (P00918), CA3 (P07451), CA4 (P22748), CA6 (P23280), CA5A (P35218), CA7 (P43166), CA9 (Q16790), CA14 (Q9ULX7), CA5B (Q9Y2D0) [Homo sapiens]; MSTHT_0588 (P40881) [Methanosarcina thermophila]; Ca13 (Q9D6N1) [Mus musculus]
Inhibitors (-): 2-(3-methoxypropyl)-4-(methylamino)-3,4-dihydro-2H-thieno[3,2-e][1,2]thiazine-6-sulfonamide 1,1-dioxide (isoenzyme hpalphaCA; isoenzyme hpbetaCA) [Helicobacter pylori]; 2-(3-methoxypropyl)-4-(methylamino)-3,4-dihydro-2H-thieno[3,2-e][1,2]thiazine-6-sulfonamide 1,1-dioxide (isoenzyme hCA IX; isoenzyme hCA VA; isoenzyme hCA VB; isoenzyme hCA VI; isoenzyme hCA XII; isoenzyme hCA XIV) [Homo sapiens]; 2-(3-methoxypropyl)-4-(methylamino)-3,4-dihydro-2H-thieno[3,2-e][1,2]thiazine-6-sulfonamide 1,1-dioxide (isoenzyme gammaCA) [Methanosarcina thermophila]; 4,5-dichloro-benzene-1,3-disulfonamide (isoenzyme hpalphaCA, i.e. daranide; isoenzyme hpbetaCA, i.e. daranide) [Helicobacter pylori]; 4,5-dichloro-benzene-1,3-disulfonamide (isoenzyme hCA I, i.e. daranide; isoenzyme hCA II, i.e. daranide; isoenzyme hCA III, i.e. daranide; isoenzyme hCA IV, i.e. daranide; isoenzyme hCA IX, i.e. daranide; isoenzyme hCA VA, i.e. daranide; isoenzyme hCA VB, i.e. daranide; isoenzyme hCA VI, i.e. daranide; isoenzyme hCA VII, i.e. daranide; isoenzyme hCA XII, i.e. daranide; isoenzyme hCA XIV, i.e. daranide) [Homo sapiens]; 4,5-dichloro-benzene-1,3-disulfonamide (isoenzyme gammaCA, i.e. daranide) [Methanosarcina thermophila]; 4,5-dichloro-benzene-1,3-disulfonamide (isoenzyme mCA XIII, i.e. daranide) [Mus musculus]; 6-chloro-4-amino-benzene-1,3-disulfonamide (isoenzyme hpalphaCA; isoenzyme hpbetaCA) [Helicobacter pylori]; 6-chloro-4-amino-benzene-1,3-disulfonamide (isoenzyme hCA I; isoenzyme hCA II; isoenzyme hCA III; isoenzyme hCA IV; isoenzyme hCA IX; isoenzyme hCA VA; isoenzyme hCA VB; isoenzyme hCA VI; isoenzyme hCA VII; isoenzyme hCA XII; isoenzyme hCA XIV) [Homo sapiens]; 6-chloro-4-amino-benzene-1,3-disulfonamide (isoenzyme gammaCA) [Methanosarcina thermophila]; 6-chloro-4-amino-benzene-1,3-disulfonamide (isoenzyme mCA XIII) [Mus musculus]; 6-methyl-4-(methylamino)-5,6-dihydro-4H-thieno[2,3-b]thiopyran-2-sulfonamide 7,7-dioxide (isoenzyme hpalphaCA; isoenzyme hpbetaCA) [Helicobacter pylori]; 6-methyl-4-(methylamino)-5,6-dihydro-4H-thieno[2,3-b]thiopyran-2-sulfonamide 7,7-dioxide (isoenzyme hCA III; isoenzyme hCA IX; isoenzyme hCA VA; isoenzyme hCA VB; isoenzyme hCA VI; isoenzyme hCA XII; isoenzyme hCA XIV) [Homo sapiens]; 6-methyl-4-(methylamino)-5,6-dihydro-4H-thieno[2,3-b]thiopyran-2-sulfonamide 7,7-dioxide (isoenzyme gammaCA) [Methanosarcina thermophila]; 6-methyl-4-(methylamino)-5,6-dihydro-4H-thieno[2,3-b]thiopyran-2-sulfonamide 7,7-dioxide (isoenzyme mCA XIII) [Mus musculus]; 6-trifluoromethyl-4-aminobenzene-1,3-disulfonamide (isoenzyme hpalphaCA; isoenzyme hpbetaCA) [Helicobacter pylori]; 6-trifluoromethyl-4-aminobenzene-1,3-disulfonamide (isoenzyme hCA I; isoenzyme hCA II; isoenzyme hCA III; isoenzyme hCA IV; isoenzyme hCA IX; isoenzyme hCA VA; isoenzyme hCA VB; isoenzyme hCA VI; isoenzyme hCA VII; isoenzyme hCA XII; isoenzyme hCA XIV) [Homo sapiens]; 6-trifluoromethyl-4-aminobenzene-1,3-disulfonamide (isoenzyme gammaCA) [Methanosarcina thermophila]; 6-trifluoromethyl-4-aminobenzene-1,3-disulfonamide (isoenzyme mCA XIII) [Mus musculus]; acetazolamide (isoenzyme hpalphaCA; isoenzyme hpbetaCA) [Helicobacter pylori]; acetazolamide (isoenzyme hCA I; isoenzyme hCA II; isoenzyme hCA III; isoenzyme hCA IV; isoenzyme hCA IX; isoenzyme hCA VA; isoenzyme hCA VB; isoenzyme hCA VI; isoenzyme hCA VII; isoenzyme hCA XII; isoenzyme hCA XIV) [Homo sapiens]; acetazolamide (isoenzyme gammaCA) [Methanosarcina thermophila]; acetazolamide (isoenzyme mCA XIII) [Mus musculus]; ethoxzolamide (isoenzyme hpalphaCA; isoenzyme hpbetaCA) [Helicobacter pylori]; ethoxzolamide (isoenzyme hCA I; isoenzyme hCA II; isoenzyme hCA III; isoenzyme hCA IV; isoenzyme hCA IX; isoenzyme hCA VA; isoenzyme hCA VB; isoenzyme hCA VI; isoenzyme hCA VII; isoenzyme hCA XII; isoenzyme hCA XIV) [Homo sapiens]; ethoxzolamide (isoenzyme gammaCA) [Methanosarcina thermophila]; ethoxzolamide (isoenzyme mCA XIII) [Mus musculus]; Furosemide (isoenzyme hCA I; isoenzyme hCA II; isoenzyme hCA III; isoenzyme hCA IV; isoenzyme hCA IX; isoenzyme hCA VA; isoenzyme hCA VB; isoenzyme hCA VI; isoenzyme hCA VII; isoenzyme hCA XII; isoenzyme hCA XIV) [Homo sapiens]
Inhibitors (-): Furosemide (isoenzyme mCA XIII) [Mus musculus]; hydrochlorothiazide (isoenzyme hCA I; isoenzyme hCA II; isoenzyme hCA III; isoenzyme hCA IV; isoenzyme hCA IX; isoenzyme hCA VA; isoenzyme hCA VB; isoenzyme hCA VI; isoenzyme hCA VII; isoenzyme hCA XII; isoenzyme hCA XIV) [Homo sapiens]; hydrochlorothiazide (isoenzyme mCA XIII) [Mus musculus]; N-[5-(aminosulfonyl)-3-methyl-1,3,4-thiadiazol-2(3H)-ylidene]acetamide (isoenzyme hpalphaCA; isoenzyme hpbetaCA) [Helicobacter pylori]; N-[5-(aminosulfonyl)-3-methyl-1,3,4-thiadiazol-2(3H)-ylidene]acetamide (isoenzyme hCA III; isoenzyme hCA IX; isoenzyme hCA VA; isoenzyme hCA VB; isoenzyme hCA VI; isoenzyme hCA XII; isoenzyme hCA XIV) [Homo sapiens]; N-[5-(aminosulfonyl)-3-methyl-1,3,4-thiadiazol-2(3H)-ylidene]acetamide (isoenzyme gammaCA) [Methanosarcina thermophila]; N-[5-(aminosulfonyl)-3-methyl-1,3,4-thiadiazol-2(3H)-ylidene]acetamide (isoenzyme mCA XIII) [Mus musculus]; topiramate (isoenzyme hpalphaCA; isoenzyme hpbetaCA) [Helicobacter pylori]; topiramate (isoenzyme hCA I; isoenzyme hCA II; isoenzyme hCA III; isoenzyme hCA IV; isoenzyme hCA IX; isoenzyme hCA VA; isoenzyme hCA VB; isoenzyme hCA VI; isoenzyme hCA VII; isoenzyme hCA XII; isoenzyme hCA XIV) [Homo sapiens]; topiramate (isoenzyme gammaCA) [Methanosarcina thermophila]; topiramate (isoenzyme mCA XIII) [Mus musculus]
Ki: 0.0000008 mM for ethoxzolamide (isoenzyme hCA VII) [Homo sapiens]; 0.0000009 mM for 2-(3-methoxypropyl)-4-(methylamino)-3,4-dihydro-2H-thieno[3,2-e][1,2]thiazine-6-sulfonamide 1,1-dioxide (isoenzyme hCA VI) [Homo sapiens]; 0.0000009 mM for topiramate (isoenzyme hCA VII) [Homo sapiens]; 0.0000021 mM for N-[5-(aminosulfonyl)-3-methyl-1,3,4-thiadiazol-2(3H)-ylidene]acetamide (isoenzyme hCA VII) [Homo sapiens]; 0.0000025 mM for acetazolamide (isoenzyme hCA VII) [Homo sapiens]; 0.0000028 mM for 2-(3-methoxypropyl)-4-(methylamino)-3,4-dihydro-2H-thieno[3,2-e][1,2]thiazine-6-sulfonamide 1,1-dioxide (isoenzyme hCA VII) [Homo sapiens]; 0.000003 mM for 2-(3-methoxypropyl)-4-(methylamino)-3,4-dihydro-2H-thieno[3,2-e][1,2]thiazine-6-sulfonamide 1,1-dioxide (isoenzyme hCA II) [Homo sapiens]; 0.000003 mM for 2-(3-methoxypropyl)-4-(methylamino)-3,4-dihydro-2H-thieno[3,2-e][1,2]thiazine-6-sulfonamide 1,1-dioxide (isoenzyme hCA XII) [Homo sapiens]; 0.0000035 mM for 6-methyl-4-(methylamino)-5,6-dihydro-4H-thieno[2,3-b]thiopyran-2-sulfonamide 7,7-dioxide (isoenzyme hCA VII) [Homo sapiens]; 0.0000035 mM for 6-methyl-4-(methylamino)-5,6-dihydro-4H-thieno[2,3-b]thiopyran-2-sulfonamide 7,7-dioxide (isoenzyme hCA XII) [Homo sapiens]; 0.0000057 mM for acetazolamide (isoenzyme hCA XII) [Homo sapiens]; 0.000008 mM for ethoxzolamide (isoenzyme hCA II) [Homo sapiens]; 0.000009 mM for 6-methyl-4-(methylamino)-5,6-dihydro-4H-thieno[2,3-b]thiopyran-2-sulfonamide 7,7-dioxide (isoenzyme hCA II) [Homo sapiens]; 0.00001 mM for topiramate (isoenzyme hCA II) [Homo sapiens]; 0.00001 mM for N-[5-(aminosulfonyl)-3-methyl-1,3,4-thiadiazol-2(3H)-ylidene]acetamide (isoenzyme hCA VI) [Homo sapiens]; 0.00001 mM for 6-methyl-4-(methylamino)-5,6-dihydro-4H-thieno[2,3-b]thiopyran-2-sulfonamide 7,7-dioxide (isoenzyme hCA VI) [Homo sapiens]; 0.000011 mM for acetazolamide (isoenzyme hCA VI) [Homo sapiens]; 0.000012 mM for acetazolamide (isoenzyme hCA II) [Homo sapiens]; 0.000014 mM for N-[5-(aminosulfonyl)-3-methyl-1,3,4-thiadiazol-2(3H)-ylidene]acetamide (isoenzyme hCA II) [Homo sapiens]; 0.000017 mM for acetazolamide (isoenzyme mCA XIII) [Mus musculus]; 0.000018 mM for 6-methyl-4-(methylamino)-5,6-dihydro-4H-thieno[2,3-b]thiopyran-2-sulfonamide 7,7-dioxide (isoenzyme mCA XIII) [Mus musculus]; 0.000019 mM for ethoxzolamide (isoenzyme hCA VB) [Homo sapiens]; 0.000019 mM for N-[5-(aminosulfonyl)-3-methyl-1,3,4-thiadiazol-2(3H)-ylidene]acetamide (isoenzyme mCA XIII) [Mus musculus]; 0.00002 mM for 6-trifluoromethyl-4-aminobenzene-1,3-disulfonamide (isoenzyme mCA XIII) [Mus musculus]; 0.000021 mM for 4,5-dichloro-benzene-1,3-disulfonamide (isoenzyme hCA VB, i.e. daranide) [Homo sapiens]; 0.000021 mM for acetazolamide (isoenzyme hpalphaCA) [Helicobacter pylori]; 0.000021 mM for 6-chloro-4-amino-benzene-1,3-disulfonamide (isoenzyme mCA XIII) [Mus musculus]; 0.000022 mM for ethoxzolamide (isoenzyme hCA XII) [Homo sapiens]; 0.000023 mM for 4,5-dichloro-benzene-1,3-disulfonamide (isoenzyme mCA XIII, i.e. daranide) [Mus musculus]; 0.000024 mM for 6-trifluoromethyl-4-aminobenzene-1,3-disulfonamide (isoenzyme hCA IX) [Homo sapiens]; 0.000024 mM for 2-(3-methoxypropyl)-4-(methylamino)-3,4-dihydro-2H-thieno[3,2-e][1,2]thiazine-6-sulfonamide 1,1-dioxide (isoenzyme hCA XIV) [Homo sapiens]; 0.000025 mM for acetazolamide (isoenzyme hCA IX) [Homo sapiens]; 0.000025 mM for ethoxzolamide (isoenzyme hCA VA) [Homo sapiens]; 0.000025 mM for ethoxzolamide (isoenzyme hCA XIV) [Homo sapiens]; 0.000026 mM for 4,5-dichloro-benzene-1,3-disulfonamide (isoenzyme hCA VII, i.e. daranide) [Homo sapiens]; 0.000027 mM for N-[5-(aminosulfonyl)-3-methyl-1,3,4-thiadiazol-2(3H)-ylidene]acetamide (isoenzyme hCA IX) [Homo sapiens]; 0.000027 mM for 6-methyl-4-(methylamino)-5,6-dihydro-4H-thieno[2,3-b]thiopyran-2-sulfonamide 7,7-dioxide (isoenzyme hCA XIV) [Homo sapiens]; 0.00003 mM for topiramate (isoenzyme hCA VB) [Homo sapiens]; 0.00003 mM for 2-(3-methoxypropyl)-4-(methylamino)-3,4-dihydro-2H-thieno[3,2-e][1,2]thiazine-6-sulfonamide 1,1-dioxide (isoenzyme hCA VB) [Homo sapiens]
Ki: 0.000032 mM for topiramate (isoenzyme hpbetaCA) [Helicobacter pylori]; 0.000033 mM for 6-methyl-4-(methylamino)-5,6-dihydro-4H-thieno[2,3-b]thiopyran-2-sulfonamide 7,7-dioxide (isoenzyme hCA VB) [Homo sapiens]; 0.000033 mM for ethoxzolamide (isoenzyme hpbetaCA) [Helicobacter pylori]; 0.000034 mM for ethoxzolamide (isoenzyme hCA IX) [Homo sapiens]; 0.000034 mM for N-[5-(aminosulfonyl)-3-methyl-1,3,4-thiadiazol-2(3H)-ylidene]acetamide (isoenzyme hCA XII) [Homo sapiens]; 0.000037 mM for 2-(3-methoxypropyl)-4-(methylamino)-3,4-dihydro-2H-thieno[3,2-e][1,2]thiazine-6-sulfonamide 1,1-dioxide (isoenzyme hCA IX) [Homo sapiens]; 0.000038 mM for 4,5-dichloro-benzene-1,3-disulfonamide (isoenzyme hCA II, i.e. daranide) [Homo sapiens]; 0.000038 mM for topiramate (isoenzyme hCA XII) [Homo sapiens]; 0.000039 mM for 6-chloro-4-amino-benzene-1,3-disulfonamide (isoenzyme hCA IX) [Homo sapiens]; 0.00004 mM for acetazolamide (isoenzyme hpbetaCA) [Helicobacter pylori]; 0.000041 mM for acetazolamide (isoenzyme hCA XIV) [Homo sapiens]; 0.000042 mM for 6-methyl-4-(methylamino)-5,6-dihydro-4H-thieno[2,3-b]thiopyran-2-sulfonamide 7,7-dioxide (isoenzyme hCA VA) [Homo sapiens]; 0.000043 mM for ethoxzolamide (isoenzyme hCA VI) [Homo sapiens]; 0.000043 mM for N-[5-(aminosulfonyl)-3-methyl-1,3,4-thiadiazol-2(3H)-ylidene]acetamide (isoenzyme hCA XIV) [Homo sapiens]; 0.000044 mM for 6-chloro-4-amino-benzene-1,3-disulfonamide (isoenzyme hCA XII) [Homo sapiens]; 0.000045 mM for topiramate (isoenzyme hCA VI) [Homo sapiens]; 0.000045 mM for 6-trifluoromethyl-4-aminobenzene-1,3-disulfonamide (isoenzyme hCA XII) [Homo sapiens]; 0.000047 mM for topiramate (isoenzyme mCA XIII) [Mus musculus]; 0.000049 mM for 6-chloro-4-amino-benzene-1,3-disulfonamide (isoenzyme hpalphaCA) [Helicobacter pylori]; 0.00005 mM for N-[5-(aminosulfonyl)-3-methyl-1,3,4-thiadiazol-2(3H)-ylidene]acetamide (isoenzyme hCA I) [Homo sapiens]; 0.00005 mM for 4,5-dichloro-benzene-1,3-disulfonamide (isoenzyme hCA IX, i.e. daranide) [Homo sapiens]; 0.00005 mM for 2-(3-methoxypropyl)-4-(methylamino)-3,4-dihydro-2H-thieno[3,2-e][1,2]thiazine-6-sulfonamide 1,1-dioxide (isoenzyme hCA VA) [Homo sapiens]; 0.00005 mM for 4,5-dichloro-benzene-1,3-disulfonamide (isoenzyme hCA XII, i.e. daranide) [Homo sapiens]; 0.000052 mM for 6-methyl-4-(methylamino)-5,6-dihydro-4H-thieno[2,3-b]thiopyran-2-sulfonamide 7,7-dioxide (isoenzyme hCA IX) [Homo sapiens]; 0.000052 mM for Furosemide (isoenzyme hCA XIV) [Homo sapiens]; 0.000054 mM for acetazolamide (isoenzyme hCA VB) [Homo sapiens]; 0.000058 mM for topiramate (isoenzyme hCA IX) [Homo sapiens]; 0.000062 mM for Furosemide (isoenzyme hCA I) [Homo sapiens]; 0.000062 mM for N-[5-(aminosulfonyl)-3-methyl-1,3,4-thiadiazol-2(3H)-ylidene]acetamide (isoenzyme hCA VB) [Homo sapiens]; 0.000063 mM for acetazolamide (isoenzyme gammaCA) [Methanosarcina thermophila]; 0.000063 mM for 6-trifluoromethyl-4-aminobenzene-1,3-disulfonamide (isoenzyme hCA II) [Homo sapiens]; 0.000063 mM for acetazolamide (isoenzyme hCA VA) [Homo sapiens]; 0.000063 mM for topiramate (isoenzyme hCA VA) [Homo sapiens]; 0.000065 mM for Furosemide (isoenzyme hCA II) [Homo sapiens]; 0.000065 mM for N-[5-(aminosulfonyl)-3-methyl-1,3,4-thiadiazol-2(3H)-ylidene]acetamide (isoenzyme hCA VA) [Homo sapiens]; 0.000073 mM for 6-methyl-4-(methylamino)-5,6-dihydro-4H-thieno[2,3-b]thiopyran-2-sulfonamide 7,7-dioxide (isoenzyme hpbetaCA) [Helicobacter pylori]; 0.000074 mM for acetazolamide (isoenzyme hCA IV) [Homo sapiens]; 0.000075 mM for 6-chloro-4-amino-benzene-1,3-disulfonamide (isoenzyme hCA II) [Homo sapiens]; 0.000079 mM for 4,5-dichloro-benzene-1,3-disulfonamide (isoenzyme hCA VI, i.e. daranide) [Homo sapiens]; 0.000093 mM for ethoxzolamide (isoenzyme hCA IV) [Homo sapiens]; 0.0001 mM for 6-trifluoromethyl-4-aminobenzene-1,3-disulfonamide (isoenzyme hCA VII) [Homo sapiens]; 0.000105 mM for 4,5-dichloro-benzene-1,3-disulfonamide (isoenzyme hpbetaCA, i.e. daranide) [Helicobacter pylori]; 0.00012 mM for 6-chloro-4-amino-benzene-1,3-disulfonamide (isoenzyme gammaCA) [Methanosarcina thermophila]
Ki: 0.000128 mM for 2-(3-methoxypropyl)-4-(methylamino)-3,4-dihydro-2H-thieno[3,2-e][1,2]thiazine-6-sulfonamide 1,1-dioxide (isoenzyme hpbetaCA) [Helicobacter pylori]; 0.00014 mM for N-[5-(aminosulfonyl)-3-methyl-1,3,4-thiadiazol-2(3H)-ylidene]acetamide (isoenzyme gammaCA) [Methanosarcina thermophila]; 0.000172 mM for topiramate (isoenzyme hpalphaCA) [Helicobacter pylori]; 0.000176 mM for N-[5-(aminosulfonyl)-3-methyl-1,3,4-thiadiazol-2(3H)-ylidene]acetamide (isoenzyme hpbetaCA) [Helicobacter pylori]; 0.00019 mM for 4,5-dichloro-benzene-1,3-disulfonamide (isoenzyme gammaCA, i.e. daranide) [Methanosarcina thermophila]; 0.000193 mM for ethoxzolamide (isoenzyme hpalphaCA) [Helicobacter pylori]; 0.0002 mM for ethoxzolamide (isoenzyme gammaCA) [Methanosarcina thermophila]; 0.00021 mM for 6-chloro-4-amino-benzene-1,3-disulfonamide (isoenzyme hCA VII) [Homo sapiens]; 0.00021 mM for 2-(3-methoxypropyl)-4-(methylamino)-3,4-dihydro-2H-thieno[3,2-e][1,2]thiazine-6-sulfonamide 1,1-dioxide (isoenzyme hpalphaCA) [Helicobacter pylori]; 0.000225 mM for N-[5-(aminosulfonyl)-3-methyl-1,3,4-thiadiazol-2(3H)-ylidene]acetamide (isoenzyme hpalphaCA) [Helicobacter pylori]; 0.000245 mM for Furosemide (isoenzyme hCA VI) [Homo sapiens]; 0.00025 mM for acetazolamide (isoenzyme hCA I) [Homo sapiens]; 0.00025 mM for ethoxzolamide (isoenzyme hCA I) [Homo sapiens]; 0.00025 mM for topiramate (isoenzyme hCA I) [Homo sapiens]; 0.000261 mM for Furosemide (isoenzyme hCA XII) [Homo sapiens]; 0.00029 mM for hydrochlorothiazide (isoenzyme hCA II) [Homo sapiens]; 0.000322 mM for Furosemide (isoenzyme hCA VB) [Homo sapiens]; 0.000328 mM for hydrochlorothiazide (isoenzyme hCA I) [Homo sapiens]; 0.000345 mM for 4,5-dichloro-benzene-1,3-disulfonamide (isoenzyme hCA XIV, i.e. daranide) [Homo sapiens]; 0.000355 mM for hydrochlorothiazide (isoenzyme hCA XII) [Homo sapiens]; 0.000367 mM for hydrochlorothiazide (isoenzyme hCA IX) [Homo sapiens]; 0.000378 mM for 4,5-dichloro-benzene-1,3-disulfonamide (isoenzyme hpalphaCA, i.e. daranide) [Helicobacter pylori]; 0.00038 mM for 6-chloro-4-amino-benzene-1,3-disulfonamide (isoenzyme hCA IV) [Homo sapiens]; 0.00041 mM for 6-methyl-4-(methylamino)-5,6-dihydro-4H-thieno[2,3-b]thiopyran-2-sulfonamide 7,7-dioxide (isoenzyme gammaCA) [Methanosarcina thermophila]; 0.000412 mM for 6-trifluoromethyl-4-aminobenzene-1,3-disulfonamide (isoenzyme hpalphaCA) [Helicobacter pylori]; 0.00042 mM for Furosemide (isoenzyme hCA IX) [Homo sapiens]; 0.000427 mM for hydrochlorothiazide (isoenzyme hCA IV) [Homo sapiens]; 0.00046 mM for 2-(3-methoxypropyl)-4-(methylamino)-3,4-dihydro-2H-thieno[3,2-e][1,2]thiazine-6-sulfonamide 1,1-dioxide (isoenzyme gammaCA) [Methanosarcina thermophila]; 0.000499 mM for Furosemide (isoenzyme hCA VA) [Homo sapiens]; 0.000513 mM for Furosemide (isoenzyme hCA VII) [Homo sapiens]; 0.00055 mM for Furosemide (isoenzyme mCA XIII) [Mus musculus]; 0.000564 mM for Furosemide (isoenzyme hCA IV) [Homo sapiens]; 0.00057 mM for 6-chloro-4-amino-benzene-1,3-disulfonamide (isoenzyme hCA XIV) [Homo sapiens]; 0.000603 mM for hydrochlorothiazide (isoenzyme hCA VB) [Homo sapiens]; 0.000608 mM for 6-chloro-4-amino-benzene-1,3-disulfonamide (isoenzyme hCA VI) [Homo sapiens]; 0.00063 mM for 4,5-dichloro-benzene-1,3-disulfonamide (isoenzyme hCA VA, i.e. daranide) [Homo sapiens]; 0.00064 mM for 6-chloro-4-amino-benzene-1,3-disulfonamide (isoenzyme hpbetaCA) [Helicobacter pylori]; 0.00068 mM for 6-trifluoromethyl-4-aminobenzene-1,3-disulfonamide (isoenzyme hCA XIV) [Homo sapiens]; 0.00083 mM for 6-trifluoromethyl-4-aminobenzene-1,3-disulfonamide (isoenzyme gammaCA) [Methanosarcina thermophila]; 0.000955 mM for 6-trifluoromethyl-4-aminobenzene-1,3-disulfonamide (isoenzyme hCA VI) [Homo sapiens]; 0.000973 mM for 6-trifluoromethyl-4-aminobenzene-1,3-disulfonamide (isoenzyme hpbetaCA) [Helicobacter pylori]; 0.00102 mM for topiramate (isoenzyme gammaCA) [Methanosarcina thermophila]; 0.0012 mM for 4,5-dichloro-benzene-1,3-disulfonamide (isoenzyme hCA I, i.e. daranide) [Homo sapiens]
Ki: 0.00146 mM for topiramate (isoenzyme hCA XIV) [Homo sapiens]; 0.003655 mM for hydrochlorothiazide (isoenzyme hCA VI) [Homo sapiens]; 0.003885 mM for hydrochlorothiazide (isoenzyme mCA XIII) [Mus musculus]; 0.004105 mM for hydrochlorothiazide (isoenzyme hCA XIV) [Homo sapiens]; 0.00415 mM for 6-chloro-4-amino-benzene-1,3-disulfonamide (isoenzyme hCA VA) [Homo sapiens]; 0.004225 mM for hydrochlorothiazide (isoenzyme hCA VA) [Homo sapiens]; 0.00436 mM for 6-methyl-4-(methylamino)-5,6-dihydro-4H-thieno[2,3-b]thiopyran-2-sulfonamide 7,7-dioxide (isoenzyme hpalphaCA) [Helicobacter pylori]; 0.0048 mM for 6-trifluoromethyl-4-aminobenzene-1,3-disulfonamide (isoenzyme hCA IV) [Homo sapiens]; 0.0049 mM for topiramate (isoenzyme hCA IV) [Homo sapiens]; 0.005 mM for ethoxzolamide (isoenzyme hCA III) [Homo sapiens]; 0.00501 mM for hydrochlorothiazide (isoenzyme hCA VII) [Homo sapiens]; 0.0058 mM for 6-trifluoromethyl-4-aminobenzene-1,3-disulfonamide (isoenzyme hCA I) [Homo sapiens]; 0.0062 mM for N-[5-(aminosulfonyl)-3-methyl-1,3,4-thiadiazol-2(3H)-ylidene]acetamide (isoenzyme hCA IV) [Homo sapiens]; 0.0062 mM for 6-chloro-4-amino-benzene-1,3-disulfonamide (isoenzyme hCA VB) [Homo sapiens]; 0.0063 mM for 4,5-dichloro-benzene-1,3-disulfonamide (isoenzyme hCA III, i.e. daranide) [Homo sapiens]; 0.0065 mM for 6-trifluoromethyl-4-aminobenzene-1,3-disulfonamide (isoenzyme hCA VB) [Homo sapiens]; 0.0068 mM for 6-chloro-4-amino-benzene-1,3-disulfonamide (isoenzyme hCA III) [Homo sapiens]; 0.0072 mM for 6-trifluoromethyl-4-aminobenzene-1,3-disulfonamide (isoenzyme hCA III) [Homo sapiens]; 0.0084 mM for 6-chloro-4-amino-benzene-1,3-disulfonamide (isoenzyme hCA I) [Homo sapiens]; 0.0085 mM for 6-methyl-4-(methylamino)-5,6-dihydro-4H-thieno[2,3-b]thiopyran-2-sulfonamide 7,7-dioxide (isoenzyme hCA IV) [Homo sapiens]; 0.0094 mM for 6-trifluoromethyl-4-aminobenzene-1,3-disulfonamide (isoenzyme hCA VA) [Homo sapiens]; 0.015 mM for 4,5-dichloro-benzene-1,3-disulfonamide (isoenzyme hCA IV, i.e. daranide) [Homo sapiens]; 0.05 mM for 6-methyl-4-(methylamino)-5,6-dihydro-4H-thieno[2,3-b]thiopyran-2-sulfonamide 7,7-dioxide (isoenzyme hCA I) [Homo sapiens]; 0.1 mM for N-[5-(aminosulfonyl)-3-methyl-1,3,4-thiadiazol-2(3H)-ylidene]acetamide (isoenzyme hCA III) [Homo sapiens]; 0.3 mM for acetazolamide (isoenzyme hCA III) [Homo sapiens]; 8 mM for 6-methyl-4-(methylamino)-5,6-dihydro-4H-thieno[2,3-b]thiopyran-2-sulfonamide 7,7-dioxide (isoenzyme hCA III) [Homo sapiens]; 45 mM for 2-(3-methoxypropyl)-4-(methylamino)-3,4-dihydro-2H-thieno[3,2-e][1,2]thiazine-6-sulfonamide 1,1-dioxide (isoenzyme hCA I) [Homo sapiens]
Names used: gammaCA [Methanosarcina thermophila]; hCA I [Homo sapiens]; HCA II [Homo sapiens]; hCA III [Homo sapiens]; hCA IV [Homo sapiens]; hCA IX [Homo sapiens]; hCA VA [Homo sapiens]; hCA VB [Homo sapiens]; hCA VI [Homo sapiens]; hCA VII [Homo sapiens]; hCA XII [Homo sapiens]; hCA XIV [Homo sapiens]; hpalphaCA [Helicobacter pylori]; hpbetaCA [Helicobacter pylori]; mCA XIII [Mus musculus]

Temperini, C.; Innocenti, A.; Mastrolorenzo, A.; Scozzafava, A.; Supuran, C.T. Carbonic anhydrase inhibitors. Interaction of the antiepileptic drug sulthiame with twelve mammalian isoforms: kinetic and X-ray crystallographic studies (2007), Bioorg. Med. Chem. Lett., 17, 4866-4872.
Organisms: Homo sapiens, Mus musculus
Protein: CA1 (P00915), CA2 (P00918), CA3 (P07451), CA4 (P22748), CA6 (P23280), CA5A (P35218), CA7 (P43166), CA9 (Q16790), CA14 (Q9ULX7), CA5B (Q9Y2D0) [Homo sapiens]; Ca13 (Q9D6N1) [Mus musculus]
Inhibitors (-): sulthiame (isoenzyme hCA I; isoenzyme hCA II; isoenzyme hCA III; isoenzyme hCA IV; isoenzyme hCA IX; isoenzyme hCA VA; isoenzyme hCA VB; isoenzyme hCA VI; isoenzyme hCA VII; isoenzyme hCA XIV) [Homo sapiens]; sulthiame (isoenzyme mCA XIII) [Mus musculus]
Ki: 0.000006 mM for sulthiame (isoenzyme hCA VII) [Homo sapiens]; 0.000007 mM for sulthiame (isoenzyme hCA II) [Homo sapiens]; 0.000043 mM for sulthiame (isoenzyme hCA IX) [Homo sapiens]; 0.000081 mM for sulthiame (isoenzyme hCA VA) [Homo sapiens]; 0.000091 mM for sulthiame (isoenzyme hCA VB) [Homo sapiens]; 0.000095 mM for sulthiame (isoenzyme hCA IV) [Homo sapiens]; 0.000134 mM for sulthiame (isoenzyme hCA VI) [Homo sapiens]; 0.000374 mM for sulthiame (isoenzyme hCA I) [Homo sapiens]; 0.00145 mM for sulthiame (isoenzyme mCA XIII) [Mus musculus]; 0.00525 mM for sulthiame (isoenzyme hCA XIV) [Homo sapiens]; 0.63 mM for sulthiame (isoenzyme hCA III) [Homo sapiens]
Crystal structure: the hCA II-sulthiame complex is crystallized by cocrystallization procedures. High resolution crystal structure of the hCA II-sulthiame adduct [Homo sapiens]
Names used: hCA I [Homo sapiens]; HCA II [Homo sapiens]; hCA III [Homo sapiens]; hCA IV [Homo sapiens]; hCA IX [Homo sapiens]; hCA VA [Homo sapiens]; hCA VB [Homo sapiens]; hCA VI [Homo sapiens]; hCA VII [Homo sapiens]; hCA XIV [Homo sapiens]; mCA XIII [Mus musculus]